MNXR157073: Exchange of ProTrpThr

Reaction: Pro-Trp-Thr (MNXM744863) [side 1] = Pro-Trp-Thr (MNXM744863) [side 2]
Mass and charge balanced. Transport between compartments.
Compounds:
- Pro-Trp-Thr (MNXM744863; chebi:162729), C20H26N4O5, charge 0, SMILES C[C@@H](O)[C@H](NC(=O)[C@H](CC1=CNC2=C1C=CC=C2)NC(=O)[C@@H]1CCCN1)C(=O)O

The same reaction in each source database:
- BiGG EX_protrpthr_e (Exchange of ProTrpThr): Prolyl-Tryptophanyl-Threonine [model boundary] = Prolyl-Tryptophanyl-Threonine [extracellular]
